Reaction: beta-D-fructose 1-phosphate [side 1] + Protein-Histidines [side 1] = beta-D-fructose [side 2] + H(+) [side 1] + N(pros)-phospho-L-histidine residue [side 1]
Mass and charge balanced. Transport between compartments.

The same reaction in each source database:
- ModelSEED: PTSH-PHOSPHORYLATED [inside] + beta-D-Fructose [outside] = D-fructose-1-phosphate [inside] + Protein-Histidines [inside]

Names: enzyme II of the phosphotransferase system

Source identifiers: ModelSEED rxn46676
MetaNetX MNXR187008
